NLRP3 (Homo sapiens): relations recorded in PhosphoSitePlus

NLRP3 has its phosphorylation controlled by AKT1 [PMID 28465465, 32929041]; CSNK1A1 [PMID 34615873]; MAPK8 [PMID 28943315, 32778128, 33432150, 34615873]; PAK1 [PMID 28943315, 32778128, 33432150, 34615873]; PRKACA [PMID 27548431, 27692610].